Candidate Homo sapiens genes, from OCR of the figure and alias matching: TNFRSF10C

Caption: Pathways flagged from metabolomics analysis using MetaboAnalyst software. Signatory metabolites involved in each pathway are illustrated in the form of a pie chart according to their relative intensities and presence across the different cultivars. (A) Phenylpropanoid pathway, (B) flavonoid pathway overlapping with the phenylpropanoid pathway (*) and (C) linoleic acid pathway that showed the highest impact after pathway enrichment analysis. Some limitations in MetaboAnalyst prevented the mapping of all annotated metabolites (). The respective metabolite codes (e.g., C00079-Phenylalanine) indicate KEGG unique identifiers.
Paper: Metabolomics for Biomarker Discovery: Key Signatory Metabolic Profiles for the Identification and Discrimination of Oat Cultivars. Chanel J. Pretorius, et al. Metabolites. 2021 Mar;11(3):165. PMC8001698, F10
Pathway figure: Pathways flagged from metabolomics analysis using MetaboAnalyst software
